Kinetic measurements of one enzymatic reaction
Oryctolagus cuniculus: phosphorylase (EC 2.4.1.1).
  forward direction; pH 6.8, 30 °C; concentration(unknown compound) 0.005 mg/ml, Km(Phosphate) 0.0062 M, Vmax 0.00045 M s^-1 g^-1, concentration(Phosphate) 0.00124 to 0.031 M
  forward direction; pH 6.8, 30 °C; Km(Maltopentaose) 0.0176 M, Vmax 0.0005417 M s^-1 g^-1, concentration(Maltopentaose) 0.00352 to 0.088 M, concentration(unknown compound) 0.005 mg/ml
  forward direction; rate law Competitive inhibition; pH 6.8, 30 °C; concentration(Phosphate) 0.0016 to 0.04 M, concentration(Maltopentaose) 0.02 M, concentration(unknown compound) 4e-08 M, Ki(4-Deoxymaltohexaose) 0.0074 M, concentration(4-Deoxymaltohexaose) 0 to 0.000465 M
  forward direction; rate law Noncompetitive inhibition; pH 6.8, 30 °C; concentration(Phosphate) 0.0238 M, concentration(unknown compound) 4e-08 M, concentration(Maltopentaose) 0.0025 to 0.009 M, Ki(4-Deoxymaltohexaose) 0.0025 M, concentration(4-Deoxymaltohexaose) 0 to 0.000465 M
Solanum tuberosum: phosphorylase (EC 2.4.1.1).
  forward direction; pH 6.3, 30 °C; concentration(Maltopentaose) 4.6e-05 to 0.00115 M, concentration(unknown compound) 0.0125 to 0.015 mg/ml, Vmax 0.00012 M s^-1 g^-1, Km(Maltopentaose) 0.00023 M
  forward direction; pH 6.3, 30 °C; Km(Phosphate) 0.0021 M, concentration(Phosphate) 0.00042 to 0.0105 M, concentration(unknown compound) 0.0125 to 0.015 mg/ml, Vmax 0.00012 M s^-1 g^-1
  forward direction; rate law Noncompetitive inhibition; pH 6.3, 30 °C; Ki(4-Deoxymaltopentaose) 0.001 M, concentration(unknown compound) 4.9e-08 M, concentration(4-Deoxymaltopentaose) 0 to 0.00598 M, concentration(Phosphate) 0.0007 to 0.008 M, concentration(Maltopentaose) 0.00279 M
  forward direction; rate law Competitive inhibition; pH 6.3, 30 °C; Ki(4-Deoxymaltopentaose) 6e-05 M, concentration(4-Deoxymaltopentaose) 0 to 0.00536 M, concentration(unknown compound) 4.9e-08 M, concentration(Phosphate) 0.0116 M, concentration(Maltopentaose) 0.0001 to 0.002 M

Reaction: Phosphate + Maltopentaose <-> Maltotetraose + Glucose 1-phosphate (SABIO-RK)